Relations of Homo sapiens ALDOB in Recon X, through Pathway Commons
The pairs below are inferred automatically from reactions and complexes. Any citations are for those, not for the pair itself.

ALDOB catalyses a step that follows the step catalysed by ABCD1 [PMID 1735445, 1988962, 2355017, 6361812, 7892212, 17039367 and 1 more]; ACAA1 [PMID 1679347, 1735445, 1988962, 2355017, 6361812, 7649996 and 11 more]; ACAT2 [PMID 1735445, 1988962, 2355017, 6361812, 7892212, 11108725]; ACOT2 [PMID 1735445, 1988962, 2355017, 6361812, 7892212, 10092594 and 1 more]; ACOT4 [PMID 1735445, 1988962, 2355017, 6361812, 7892212, 9153233 and 11 more]; ACOT8 [PMID 1121274, 1735445, 1988962, 2355017, 3746130, 6361812 and 15 more]; ACOX1 [PMID 1735445, 1988962, 2355017, 6361812, 7892212]; ACSL1 [PMID 1735445, 1988962, 2355017, 6361812, 7892212, 9784915 and 5 more]; ACSL3 [PMID 1735445, 1988962, 2355017, 6361812, 7892212, 9784915 and 5 more]; ACSL4 [PMID 1735445, 1988962, 2355017, 6361812, 7892212, 9784915 and 5 more]; ACSL5 [PMID 1735445, 1988962, 2355017, 6361812, 7892212, 9784915 and 5 more]; ALDH5A1 [PMID 4276999, 6765112, 11945275, 12626877]; ALDOC [PMID 2469152, 2996495, 4982047, 6284103, 6298387, 6765112 and 1 more]; BAAT [PMID 1735445, 1988962, 2355017, 6361812, 7892212, 9153233 and 11 more]; CFAP410 [PMID 340460, 2115809, 2923620, 2996495, 3338458, 6284103 and 10 more]; CRAT [PMID 1735445, 1988962, 2355017, 6361812, 7654220, 7829107 and 2 more]; CROT [PMID 2005, 1735445, 1988962, 2355017, 6361812, 7829107 and 5 more]; DHFR [PMID 2996495, 6284103, 6298387, 6753936, 6815419, 8916913 and 2 more]; EHHADH [PMID 1735445, 1988962, 2355017, 6361812, 7892212]; GAPDH [PMID 2469152, 3170585, 6765112, 10714828, 12626877]; GAPDHS [PMID 2469152, 6765112, 10714828, 12626877, 21269272]; GNPAT [PMID 1735445, 1988962, 2355017, 6361812, 7892212, 9459311]; GPD1 [PMID 2996495, 6284103, 6298387, 6765112, 7772607, 11385633 and 1 more]; GPD2 [PMID 2996495, 6284103, 6298387, 6765112, 8549872, 11385633 and 1 more]; HSD17B4 [PMID 1735445, 1988962, 2355017, 6361812, 7892212].
ALDOB catalyses a step that follows the step catalysed by IDH1 [PMID 1735445, 1988962, 2355017, 6361812, 7892212]; IDH2 [PMID 1735445, 1988962, 2355017, 6361812, 7892212]; ITPA [PMID 1735445, 1988962, 2355017, 6361812, 7892212]; KHK [PMID 805723, 2649152, 2996495, 5353106, 5777313, 6284103 and 11 more]; KIAA0319 [PMID 4276999, 6765112, 11945275, 12626877]; MARK1 [PMID 340460, 2115809, 2923620, 2996495, 3338458, 6284103 and 10 more]; PFKL [PMID 340460, 2115809, 2469152, 2923620, 2960695, 2996495 and 20 more]; PFKM [PMID 340460, 2115809, 2469152, 2923620, 2960695, 2996495 and 20 more]; PFKP [PMID 340460, 2115809, 2469152, 2923620, 2960695, 2996495 and 20 more]; PNPO [PMID 2198022, 2996495, 4052378, 4084320, 6284103, 6298387 and 4 more]; SCP2 [PMID 1735445, 1988962, 2355017, 6361812, 7892212, 10706581]; SLC27A2 [PMID 1735445, 1988962, 2355017, 6361812, 7892212, 9784915 and 5 more]; TALDO1 [PMID 6765112, 12626877]; TKT [PMID 2469152, 6765112, 8419340, 12626877]; TKTL2 [PMID 2469152, 6765112, 12626877].
ALDOB catalyses a step that precedes the step catalysed by ABCD1 [PMID 1735445, 1988962, 2355017, 6361812, 7892212, 17039367 and 1 more]; ACAA1 [PMID 1679347, 1735445, 1988962, 2355017, 3821403, 6361812 and 31 more]; ACOT2 [PMID 1735445, 1988962, 2355017, 6361812, 7892212, 10092594]; ACOT4 [PMID 1735445, 1988962, 2355017, 6361812, 7892212, 9153233 and 9 more]; ACOT8 [PMID 1121274, 1735445, 1988962, 2355017, 3746130, 6361812 and 13 more]; ACOX1 [PMID 1735445, 1988962, 2355017, 3821403, 6361812, 7876265 and 14 more]; ACOX3 [PMID 1679347, 1735445, 1988962, 2355017, 6361812, 7487879 and 5 more]; ACSL1 [PMID 1735445, 1988962, 2355017, 6361812, 7892212, 9784915 and 5 more]; ACSL3 [PMID 1735445, 1988962, 2355017, 6361812, 7892212, 9784915 and 5 more]; ACSL4 [PMID 1735445, 1988962, 2355017, 6361812, 7892212, 9784915 and 5 more]; ACSL5 [PMID 1735445, 1988962, 2355017, 6361812, 7892212, 9784915 and 5 more]; ALDH1A1 [PMID 805723, 2996495, 5353106, 5777313, 6284103, 6298387 and 6 more]; ALDH1A2 [PMID 2996495, 6284103, 6298387, 11434452]; ALDH1A3 [PMID 2996495, 6284103, 6298387, 11434452]; ALDH3A1 [PMID 2996495, 6284103, 6298387, 11434452]; ALDH3A2 [PMID 2996495, 6284103, 6298387, 11434452]; ALDH3B1 [PMID 2996495, 6284103, 6298387, 11434452]; ALDH3B2 [PMID 2996495, 6284103, 6298387, 11434452]; ALDH7A1 [PMID 2996495, 6284103, 6298387, 11434452]; ALDH9A1 [PMID 2996495, 6284103, 6298387, 11434452]; ALDOC [PMID 2649152, 2996495, 4982047, 6284103, 6298387, 6765112 and 1 more]; ALPG [PMID 2996495, 3042787, 6284103, 6298387, 6765112, 12626877]; ALPI [PMID 2996495, 3042787, 6284103, 6298387, 6765112, 12626877]; ALPL [PMID 2996495, 3042787, 6284103, 6298387, 6765112, 12626877]; ALPP [PMID 2996495, 3042787, 6284103, 6298387, 6765112, 12626877].
ALDOB catalyses a step that precedes the step catalysed by BAAT [PMID 1735445, 1988962, 2355017, 6361812, 7892212, 9153233 and 11 more]; CFAP410 [PMID 340460, 2115809, 2923620, 2996495, 3338458, 6284103 and 10 more]; CRAT [PMID 1735445, 1988962, 2355017, 6361812, 7654220, 7829107 and 2 more]; CROT [PMID 2005, 1735445, 1988962, 2355017, 6361812, 7829107 and 5 more]; DHFR [PMID 2996495, 6284103, 6298387, 6753936, 6815419, 8916913 and 2 more]; EHHADH [PMID 1679347, 1735445, 1988962, 2355017, 6361812, 7487879 and 5 more]; FBP2 [PMID 2469152, 6765112, 9678974, 12626877]; GAPDH [PMID 183598, 2469152, 2793178, 3170585, 3355497, 6696436 and 7 more]; GAPDHS [PMID 183598, 2469152, 2793178, 3170585, 3355497, 6696436 and 8 more]; GNPAT [PMID 805723, 2469152, 2649152, 2996495, 3355497, 5353106 and 15 more]; GPD1 [PMID 805723, 2469152, 2649152, 2996495, 3355497, 3943520 and 16 more]; HSD17B4 [PMID 1679347, 1735445, 1988962, 2355017, 3821403, 6361812 and 20 more]; IDH1 [PMID 1735445, 1988962, 2355017, 6361812, 7892212]; IDH2 [PMID 1735445, 1988962, 2355017, 6361812, 7892212]; ITPA [PMID 1735445, 1988962, 2355017, 6361812, 7892212]; MARK1 [PMID 340460, 2115809, 2923620, 2996495, 3338458, 6284103 and 10 more]; PFKL [PMID 340460, 2115809, 2923620, 2996495, 3338458, 6284103 and 10 more]; PFKM [PMID 340460, 2115809, 2923620, 2996495, 3338458, 6284103 and 10 more]; PFKP [PMID 340460, 2115809, 2923620, 2996495, 3338458, 6284103 and 10 more]; PNPO [PMID 2198022, 2996495, 4052378, 4084320, 6284103, 6298387 and 4 more]; SCP2 [PMID 1703300, 1735445, 1988962, 2355017, 6361812, 7892212 and 1 more]; SLC27A2 [PMID 1735445, 1988962, 2355017, 6361812, 7892212, 9784915 and 7 more]; TALDO1 [PMID 2469152, 3355497, 6696436, 6765112, 7717389, 8300619 and 8 more]; TKT [PMID 3355497, 6696436, 6765112, 7717389, 9357955, 12626877]; TKTL2 [PMID 6765112, 12626877].
ALDOB catalyses a step that precedes the step catalysed by TUBA8 [PMID 1735445, 1988962, 2355017, 3821403, 6361812, 7876265 and 14 more].
ALDOB controls consumption of (R)-carnitine [PMID 1735445, 1988962, 2355017, 6361812, 7892212]; D-Tagatose 1-phosphate [PMID 2996495, 6284103, 6298387]; D-Xylulose 1-phosphate [PMID 2996495, 6284103, 6298387]; D-glyceraldehyde [PMID 2996495, 6284103, 6298387]; O-palmitoyl-L-carnitine [PMID 1735445, 1988962, 2355017, 6361812, 7892212]; coenzyme A(4-) [PMID 1735445, 1988962, 2355017, 6361812, 7892212]; glyceraldehyde 3-phosphate(2-) [PMID 6765112, 12626877]; glycerone phosphate(2-) [PMID 2469152, 2996495, 6284103, 6298387, 6765112, 12626877]; glycolaldehyde [PMID 2996495, 6284103, 6298387]; keto-D-fructose 1,6-bisphosphate [PMID 6765112, 12626877]; keto-D-fructose 1-phosphate [PMID 1967768, 2889861, 3383242, 8535439, 9610797, 10625657 and 5 more]; palmitoyl-CoA(4-) [PMID 1735445, 1988962, 2355017, 6361812, 7892212].
ALDOB controls production of (R)-carnitine [PMID 1735445, 1988962, 2355017, 6361812, 7892212]; D-Tagatose 1-phosphate [PMID 2996495, 6284103, 6298387]; D-Xylulose 1-phosphate [PMID 2996495, 6284103, 6298387]; D-glyceraldehyde [PMID 805723, 2649152, 2996495, 5353106, 5777313, 6284103 and 5 more]; O-palmitoyl-L-carnitine [PMID 1735445, 1988962, 2355017, 6361812, 7892212]; coenzyme A(4-) [PMID 1735445, 1988962, 2355017, 6361812, 7892212]; glyceraldehyde 3-phosphate(2-) [PMID 6765112, 12626877]; glycerone phosphate(2-) [PMID 805723, 2469152, 2649152, 2996495, 3355497, 5353106 and 11 more]; glycolaldehyde [PMID 2996495, 6284103, 6298387]; keto-D-fructose 1,6-bisphosphate [PMID 6765112, 12626877]; keto-D-fructose 1-phosphate; palmitoyl-CoA(4-) [PMID 1735445, 1988962, 2355017, 6361812, 7892212].